Pathway figure: Proposed metabolic pathway under the lowest mineral supply for 21 days in Perilla frutescens
Paper: Characterization of Metabolic Changes under Low Mineral Supply (N, K, or Mg) and Supplemental LED Lighting (Red, Blue, or Red–Blue Combination) in Perilla frutescens Using a Metabolomics Approach. Dong Ho Suh, et al. Molecules. 2020 Oct;25(20):4714. PMC7587346, F3

Caption: The proposed metabolic pathway under the lowest mineral supply for 21 days in Perilla frutescens. Significantly altered metabolites are represented by up and down arrows for each mineral-deficient condition depending on whether their levels increased or decreased, respectively. The pathway was modified from KEGG (http://www.genome.jp/kegg). N: nitrogen; K: potassium; Mg: magnesium.
